Caption: Common signal transduction and regulation of KOR. Activation of KOR leads to conformational changes and dissociation of the pertussis toxin-sensitive G-protein subunits, activating G-protein-gated inwardly rectifying potassium channels and inhibiting voltage-gated calcium ion channels. The α subunit binds GTP and dissociates from Gβγ. The GTP-binding protein α subunit inhibits the classical adenylyl cyclase/cyclic AMP/PKA pathway. Both Gα-GTP and free Gβγ can regulate secondary cascade activation. KOR activation also activates a β-arrestin-dependent signaling cascade. This interaction with scaffolding partners, such as β-arrestin, can be dependent or independent of receptor phosphorylation. KOR is phosphorylated in response to agonist occupation by multiple kinases, each of which has multiple isoforms. Phosphorylation by a particular kinase dictates secondary cascade interactions or subsequent receptor fate. Phosphorylation of KOR leads to internalization of the receptor, contributing to KOR agonist tolerance, response to agonist occupancy and subsequent signaling pathway activation, desensitization or degradation of the receptor. +, activation; -, blockade or inhibition; KOR, κ-opioid receptor; AC, adenylyl cyclase; cAMP, cyclic AMP; CREB, cAMP responsive element binding protein; PKA, protein kinase A; Gα/βγ, G protein α/βγ subunit; GRK, G protein-coupled receptor kinase 1; -P, pyrophosphate.
Paper: Opioids in cancer: The κ-opioid receptor. Qier Zhou, et al. Mol Med Rep. 2022 Feb;25(2):44. PMC8674701, F1
Pathway figure: Opioids in cancer: The K-opioid receptor
